Ortholog: interleukin 36 alpha
KEGG ortholog K05484
Symbol: IL36A, IL1F6

## Pathways
* Cytokine-cytokine receptor interaction (map04060)

## Functional classification
* KEGG Orthology (KO) > Brite Hierarchies > Protein families: signaling and cellular processes > Cytokines and neuropeptides
* Cytokines and neuropeptides > Cytokines > Interleukins

## Genes in model organisms
* Homo sapiens (human): IL36A
* Mus musculus (house mouse): Il36a
* Rattus norvegicus (rat): Il36a

## Cross-references
* GO: 0005149

## References
* Nicklin MJ et al. A sequence-based map of the nine genes of the human interleukin-1 cluster. Genomics 79:718-25 (2002) doi:10.1006/geno.2002.6751
